MNXR174484: murein hydrolase

Reaction: Peptides (MNXM588971) + N-acetyl-D-muramate (MNXM732758) = a peptidoglycan (MNXM732317) + H2O (WATER)
Not balanced or not checked.
Compounds:
- Peptides (MNXM588971; seedM:cpd27839), *, charge 0, SMILES [*]
- N-acetyl-D-muramate (MNXM732758; chebi:28881), C11H18NO8, charge -1, SMILES CC(=O)N[C@H]1C(O)O[C@H](CO)[C@@H](O)[C@@H]1O[C@H](C)C(=O)[O-]
- a peptidoglycan (MNXM732317; metacycM:Peptidoglycans), C78H124N16O39*4, charge -2, SMILES [*]O[C@@H]1O[C@H](CO)[C@@H](O[C@@H]2O[C@H](CO)[C@@H](O[C@@H]3O[C@H](CO)[C@@H](O[C@@H]4O[C@H](CO)[C@@H](O[*])[C@H](O)[C@H]4NC(C)=O)[C@H](O[C@H](C)C(=O)N[C@@H](C)C(=O)N[C@H](CCC(=O)N[C@@H](CCCC([*])[NH3+])C(=O)N[C@H](C)C(=O)N[C@H](C)C(=O)[O-])C(=O)[O-])[C@H]3NC(C)=O)[C@H](O)[C@H]2NC(C)=O)[C@H](O[C@H](C)C(=O)N[C@@H](C)C(=O)N[C@H](CCC(=O)N[C@@H](CCCC([*])[NH3+])C(=O)N[C@H](C)C(=O)N[C@H](C)C(=O)[O-])C(=O)[O-])[C@H]1NC(C)=O
- H2O (WATER; mnx:WATER), H2O, charge 0, SMILES [H]O[H]
EC numbers: 3.5.1.28 (N-acetylmuramoyl-L-alanine amidase)

The same reaction in each source database:
- ModelSEED rxn18147 (murein hydrolase; 3.5.1.28-RXN.c; N-acetylmuramic acid L-alanine amidase; N-acetylmuramoyl-L-alanine amidase; N-acetylmuramoyl-L-alanine amidase type I; N-acetylmuramoyl-L-alanine amidase type II; N-acetylmuramyl-L-alanine amidase; N-acetylmuramylalanine amidase; N-acylmuramyl-L-alanine amidase; acetylmuramoyl-alanine amidase; acetylmuramyl-L-alanine amidase; acetylmuramyl-alanine amidase; peptidoglycan amidohydrolase): H2O + Peptidoglycans = N-Acetylmuramate + Peptides
- ModelSEED rxn18161 (murein hydrolase; 3.5.1.28-RXN.p; N-acetylmuramic acid L-alanine amidase; N-acetylmuramoyl-L-alanine amidase; N-acetylmuramoyl-L-alanine amidase type I; N-acetylmuramoyl-L-alanine amidase type II; N-acetylmuramyl-L-alanine amidase; N-acetylmuramylalanine amidase; N-acylmuramyl-L-alanine amidase; acetylmuramoyl-alanine amidase; acetylmuramyl-L-alanine amidase; acetylmuramyl-alanine amidase; peptidoglycan amidohydrolase): H2O + Peptidoglycans = N-Acetylmuramate + Peptides
